Tabersonine <=> 19-Hydroxytabersonine
KEGG reaction R05872

## Equation
Tabersonine <=> 19-Hydroxytabersonine

## Compounds
- Tabersonine (C09244, C21H24N2O2)
- 19-Hydroxytabersonine (C11642, C21H24N2O3)

## Substrate-product pairs
- Tabersonine / 19-Hydroxytabersonine (RC01674)

## Pathways
- Indole alkaloid biosynthesis (map00901)

## Comment
- unclear reaction

## Cross-references
- RHEA: 61047
